# Imipenem
KEGG compound C06665
Also called: Imipenem anhydrous

## Properties
- Formula: C12H17N3O4S
- Exact mass: 299.0940
- Mol weight: 299.35

## Classification
- Compounds with biological roles > Antibiotics > beta-Lactams > Carbapenems

## Comment
- Same as: D04515

## Cross-references
- CAS: 64221-86-9
- PubChem: 8890
- ChEBI: 471744
- NIKKAJI: J32.525B
